Bile Acid Biosynthesis in Mus musculus
Subsystem of iMM1415, a genome-scale metabolic model of Mus musculus. It holds 41 reactions and 16 genes.

1. Cholesterol 25-hydroxylase (CH25H)
   Chsterol c + H+ + Nicotinamide adenine dinucleotide phosphate - reduced + O2 -> H2O + Nicotinamide adenine dinucleotide phosphate + 25-Hydroxycholesterol  (endoplasmic reticulum)
   Genes: Ch25h
   Rhea 46135, 46134; MetaNetX MNXR96660

2. Oxysterol 7alpha-hydroxylase (P4507B11r), EC 1.14.13.100
   H+ + Nicotinamide adenine dinucleotide phosphate - reduced + O2 + 25-Hydroxycholesterol -> H2O + Nicotinamide adenine dinucleotide phosphate + 7-alpha,25-Dihydroxycholesterol  (endoplasmic reticulum)
   Genes: Cyp7b1
   MetaNetX MNXR102295

3. Aldo-keto reductase family 1, member D1 (delta 4-3-ketosteroid-5-beta-reductase) (AKR1D), EC 1.3.99.6
   H+ + Nicotinamide adenine dinucleotide phosphate - reduced + 7alpha-Hydroxycholest-4-en-3-one -> Nicotinamide adenine dinucleotide phosphate + 7alpha-Hydroxy-5beta-cholestan-3-one  (cytosol)
   Genes: Akr1d1
   MetaNetX MNXR95670

4. Aldo-keto reductase family 1, member C4 (chlordecone reductase; 3-alpha hydroxysteroid dehydrogenase, type I; dihydrodiol dehydrogenase 4) (AKR1C41), EC 1.1.1.50
   H+ + Nicotinamide adenine dinucleotide - reduced + 7alpha-Hydroxy-5beta-cholestan-3-one -> Nicotinamide adenine dinucleotide + 3alpha,7alpha-Dihydroxy-5beta-cholestane  (cytosol)
   Genes: Akr1c6
   MetaNetX MNXR95668

5. Aldo-keto reductase family 1, member D1 (delta 4-3-ketosteroid-5-beta-reductase) (AKR1D2), EC 1.3.99.6
   H+ + Nicotinamide adenine dinucleotide phosphate - reduced + 7alpha,12alpha-Dihydroxycholest-4-en-3-one -> Nicotinamide adenine dinucleotide phosphate + 7alpha,12alpha-Dihydroxy-5beta-cholestan-3-one  (cytosol)
   Genes: Akr1d1
   MetaNetX MNXR95671

6. Aldo-keto reductase family 1, member C4 (chlordecone reductase; 3-alpha hydroxysteroid dehydrogenase, type I; dihydrodiol dehydrogenase 4) (AKR1C42), EC 1.1.1.50
   H+ + Nicotinamide adenine dinucleotide - reduced + 7alpha,12alpha-Dihydroxy-5beta-cholestan-3-one -> Nicotinamide adenine dinucleotide + 3alpha,7alpha,12alpha-Trihydroxy-5beta-cholestane  (cytosol)
   Genes: Akr1c6
   MetaNetX MNXR95669

7. 5-beta-cholestane-3-alpha,7-alpha,12-alpha-triol 27-hydroxylase (P45027A11m), EC 1.14.13.15
   H+ + Nicotinamide adenine dinucleotide phosphate - reduced + O2 + 3alpha,7alpha,12alpha-Trihydroxy-5beta-cholestane -> H2O + Nicotinamide adenine dinucleotide phosphate + 3alpha,7alpha,12alpha,26-Tetrahydroxy-5beta-cholestane  (mitochondria)
   Genes: Cyp27a1
   MetaNetX MNXR102264

8. 5-beta-cholestane-3-alpha,7-alpha,12-alpha-triol 27-hydroxylase (P45027A12m)
   Nicotinamide adenine dinucleotide phosphate + 3alpha,7alpha,12alpha,26-Tetrahydroxy-5beta-cholestane -> H+ + Nicotinamide adenine dinucleotide phosphate - reduced + 3alpha,7alpha,12alpha-Trihydroxy-5beta-cholestan-26-al  (mitochondria)
   Genes: Cyp27a1
   MetaNetX MNXR102265

9. 5-beta-cholestane-3-alpha,7-alpha,12-alpha-triol 27-hydroxylase (P45027A13m), EC 1.14.13.15
   Nicotinamide adenine dinucleotide phosphate - reduced + O2 + 3alpha,7alpha,12alpha-Trihydroxy-5beta-cholestan-26-al -> H2O + Nicotinamide adenine dinucleotide phosphate + 3alpha,7alpha,12alpha-Trihydroxy-5beta-cholestanoate  (mitochondria)
   Genes: Cyp27a1
   MetaNetX MNXR102266

10. 5-beta-cytochrome P450, family 27, subfamily A, polypeptide 1 (P45027A14m), EC 1.14.13.15
   H+ + Nicotinamide adenine dinucleotide phosphate - reduced + O2 + 3alpha,7alpha-Dihydroxy-5beta-cholestane -> H2O + Nicotinamide adenine dinucleotide phosphate + 3alpha,7alpha,26-Trihydroxy-5beta-cholestane  (mitochondria)
   Genes: Cyp27a1
   MetaNetX MNXR102268

11. 5-beta-cytochrome P450, family 27, subfamily A, polypeptide 1 (P45027A15m)
   H+ + Nicotinamide adenine dinucleotide phosphate - reduced + O2 + 3alpha,7alpha,26-Trihydroxy-5beta-cholestane -> 2 H2O + Nicotinamide adenine dinucleotide phosphate + 3alpha,7alpha-Dihydroxy-5beta-cholestan-26-al  (mitochondria)
   Genes: Cyp27a1
   MetaNetX MNXR102269

12. Cytochrome P450 27 (P45027A16m), EC 1.14.13.15
   Nicotinamide adenine dinucleotide phosphate - reduced + O2 + 3alpha,7alpha-Dihydroxy-5beta-cholestan-26-al -> 3alpha,7alpha-Dihydroxy-5beta-cholestanate + H2O + Nicotinamide adenine dinucleotide phosphate  (mitochondria)
   Genes: Cyp27a1
   MetaNetX MNXR102270

13. Cytochrome P450 27 (P45027A1m), EC 1.14.13.15
   Chsterol c + H+ + Nicotinamide adenine dinucleotide phosphate - reduced + O2 -> H2O + Nicotinamide adenine dinucleotide phosphate + 27-Hydroxycholesterol  (mitochondria)
   Genes: Cyp27a1
   MetaNetX MNXR102271

14. Cytochrome P450, family 46, subfamily A, polypeptide 1 (P45046A1r), EC 1.14.13.98
   Chsterol c + H+ + Nicotinamide adenine dinucleotide phosphate - reduced + O2 -> H2O + Nicotinamide adenine dinucleotide phosphate + 24-Hydroxycholesterol  (endoplasmic reticulum)
   Genes: Cyp46a1
   MetaNetX MNXR102288

15. Oxysterol 7-alpha-hydroxylase (P45039A1r), EC 1.14.13.99
   H+ + Nicotinamide adenine dinucleotide phosphate - reduced + O2 + 24-Hydroxycholesterol -> H2O + Nicotinamide adenine dinucleotide phosphate + 7-alpha,24(S)-Dihydroxycholesterol  (endoplasmic reticulum)
   Genes: Cyp39a1
   MetaNetX MNXR102283

16. Cytochrome P450, family 7, subfamily A, polypeptide 1 (P4507A1r), EC 1.14.13.17
   Chsterol c + H+ + Nicotinamide adenine dinucleotide phosphate - reduced + O2 -> H2O + Nicotinamide adenine dinucleotide phosphate + 7 alpha-Hydroxycholesterol  (endoplasmic reticulum)
   Genes: Cyp7a1
   MetaNetX MNXR102294

17. Hydroxy-delta-5-steroid dehydrogenase, 3 beta- and steroid delta-isomerase 7 (HSD3B7), EC 1.1.1.181
   Nicotinamide adenine dinucleotide + 7 alpha-Hydroxycholesterol -> H+ + Nicotinamide adenine dinucleotide - reduced + 7alpha-Hydroxycholest-4-en-3-one  (endoplasmic reticulum)
   Genes: Hsd3b7
   MetaNetX MNXR100731

18. Sterol 12-alpha-hydroxylase (P4508B11r), EC 1.14.13.95
   H+ + Nicotinamide adenine dinucleotide phosphate - reduced + O2 + 7alpha-Hydroxycholest-4-en-3-one -> H2O + Nicotinamide adenine dinucleotide phosphate + 7alpha,12alpha-Dihydroxycholest-4-en-3-one  (endoplasmic reticulum)
   Genes: Cyp8b1
   MetaNetX MNXR102297

19. Sterol 12-alpha-hydroxylase (nadh) (P4508B13r)
   H+ + Nicotinamide adenine dinucleotide - reduced + O2 + 7alpha-Hydroxycholest-4-en-3-one -> H2O + Nicotinamide adenine dinucleotide + 7alpha,12alpha-Dihydroxycholest-4-en-3-one  (endoplasmic reticulum)
   Genes: Cyp8b1
   MetaNetX MNXR102298

20. Hydroxy-delta-5-steroid dehydrogenase, 3 beta- and steroid delta-isomerase 7 (HSD3B7P), EC 1.1.1.181
   Nicotinamide adenine dinucleotide phosphate + 7 alpha-Hydroxycholesterol -> H+ + Nicotinamide adenine dinucleotide phosphate - reduced + 7alpha-Hydroxycholest-4-en-3-one  (endoplasmic reticulum)
   Genes: Hsd3b7
   MetaNetX MNXR100732

21. Oxysterol 7alpha-hydroxylase (P4507B12r), EC 1.14.13.17
   H+ + Nicotinamide adenine dinucleotide phosphate - reduced + O2 + 27-Hydroxycholesterol -> H2O + Nicotinamide adenine dinucleotide phosphate + 7-alpha,27-Dihydroxycholesterol  (endoplasmic reticulum)
   Genes: Cyp7b1
   MetaNetX MNXR102296

22. Very-long-chain-fatty-acid-CoA ligase (VLCS2p), EC 6.2.1.7
   ATP C10H12N5O13P3 + Coenzyme A + 3alpha,7alpha-Dihydroxy-5beta-cholestanate -> AMP C10H12N5O7P + 3alpha,7alpha-Dihydroxy-5beta-cholestanoyl-CoA + Diphosphate  (peroxisome/glyoxysome)
   Genes: Slc27a2
   MetaNetX MNXR105206

23. Alpha-methylacyl-CoA racemase (reductase) (AMACR2p)
   3alpha,7alpha-Dihydroxy-5beta-cholestanoyl-CoA + 0.5 O2 -> 3alpha,7alpha-Dihydroxy-5beta-cholest-24-enoyl-CoA + H2O  (peroxisome/glyoxysome)
   Genes: Amacr or Amacr
   MetaNetX MNXR95798

24. Acyl-Coenzyme A oxidase 2, branched chain (ACOX22x)
   3alpha,7alpha-Dihydroxy-5beta-cholest-24-enoyl-CoA + Flavin adenine dinucleotide reduced + 0.5 O2 -> Flavin adenine dinucleotide oxidized + 3alpha,7alpha,24-Trihydroxy-5beta-cholestanoyl-CoA  (peroxisome/glyoxysome)
   Genes: Acox2
   MetaNetX MNXR95389

25. Hydroxysteroid (17-beta) dehydrogenase 4 (HSD17B42x)
   H+ + Nicotinamide adenine dinucleotide phosphate - reduced + O2 + 3alpha,7alpha,24-Trihydroxy-5beta-cholestanoyl-CoA -> 3alpha,7alpha,12alpha,26-Tetrahydroxy-5beta-cholestane + 2 H2O + Nicotinamide adenine dinucleotide phosphate  (peroxisome/glyoxysome)
   Genes: Hsd17b4
   MetaNetX MNXR100718

26. Peroxisomal thiolase 2 (SCP2x)
   Coenzyme A + 3alpha,7alpha,12alpha,26-Tetrahydroxy-5beta-cholestane -> Chenodeoxyglycocholoyl-CoA + Propanoyl-CoA  (peroxisome/glyoxysome)
   Genes: Scp2
   MetaNetX MNXR104295

27. Bile acid Coenzyme A: amino acid N-acyltransferase (BAAT3x), EC 2.3.1.65
   Chenodeoxyglycocholoyl-CoA + Glycine -> Coenzyme A + Chenodeoxyglycocholate  (peroxisome/glyoxysome)
   Genes: Baat
   MetaNetX MNXR96204

28. Peroxisomal thiolase 2 (SCP3x)
   Coenzyme A + 3alpha,7alpha-Dihydroxy-5beta-cholestanoyl-CoA + O2 -> Chenodeoxycholoyl coenzyme a + H2O + Propanoyl-CoA  (peroxisome/glyoxysome)
   Genes: Scp2
   MetaNetX MNXR103560

29. Bile acid Coenzyme A: amino acid N-acyltransferase (BAAT4x), EC 2.3.1.65
   Chenodeoxycholoyl coenzyme a + Glycine -> Coenzyme A + Glycochenodeoxycholate  (peroxisome/glyoxysome)
   Genes: Baat
   Rhea 49791, 49788; KEGG R08744; MetaNetX MNXR96205

30. Bile acid Coenzyme A: amino acid N-acyltransferase (BAAT5x), EC 2.3.1.65
   Chenodeoxycholoyl coenzyme a + Taurine C2H7NO3S -> Coenzyme A + Taurochenodeoxycholate  (peroxisome/glyoxysome)
   Genes: Baat
   Rhea 49786, 49784; KEGG R08745; MetaNetX MNXR96207

31. Very-long-chain-fatty-acid-CoA ligase (VLCS2r), EC 6.2.1.7
   ATP C10H12N5O13P3 + Coenzyme A + 3alpha,7alpha-Dihydroxy-5beta-cholestanate -> AMP C10H12N5O7P + 3alpha,7alpha-Dihydroxy-5beta-cholestanoyl-CoA + Diphosphate  (endoplasmic reticulum)
   Genes: Slc27a2
   MetaNetX MNXR105206

32. Alpha-methylacyl-CoA racemase (reductase) (AMACR2r)
   3alpha,7alpha-Dihydroxy-5beta-cholestanoyl-CoA + 0.5 O2 -> 3alpha,7alpha-Dihydroxy-5beta-cholest-24-enoyl-CoA + H2O  (endoplasmic reticulum)
   Genes: Amacr or Amacr
   MetaNetX MNXR95798

33. Very-long-chain-fatty-acid-CoA ligase (VLCSp), EC 6.2.1.7
   ATP C10H12N5O13P3 + Coenzyme A + 3alpha,7alpha,12alpha-Trihydroxy-5beta-cholestanoate -> AMP C10H12N5O7P + 3alpha,7alpha,12alpha-Trihydroxy-5beta-cholestanoyl-CoA + Diphosphate  (peroxisome/glyoxysome)
   Genes: Slc27a2
   MetaNetX MNXR105207

34. Alpha-methylacyl-CoA racemase (AMACRp)
   3alpha,7alpha,12alpha-Trihydroxy-5beta-cholestanoyl-CoA -> 3alpha,7alpha,12alpha-Trihydroxy-5beta-cholestanoyl-CoA(S)  (peroxisome/glyoxysome)
   Genes: Amacr or Amacr
   MetaNetX MNXR95799

35. Acyl-Coenzyme A oxidase 2, branched chain (ACOX2x)
   3alpha,7alpha,12alpha-Trihydroxy-5beta-cholestanoyl-CoA(S) + Flavin adenine dinucleotide reduced + O2 -> 3alpha,7alpha,12alpha-Trihydroxy-5beta-cholest-24-enoyl-CoA + Flavin adenine dinucleotide oxidized + 2 H2O  (peroxisome/glyoxysome)
   Genes: Acox2
   MetaNetX MNXR95390

36. Hydroxysteroid (17-beta) dehydrogenase 4 (HSD17B4x)
   3alpha,7alpha,12alpha-Trihydroxy-5beta-cholest-24-enoyl-CoA + H+ + Nicotinamide adenine dinucleotide phosphate - reduced + O2 -> 3alpha,7alpha,12alpha-Trihydroxy-5beta-24-oxocholestanoyl-CoA + H2O + Nicotinamide adenine dinucleotide phosphate  (peroxisome/glyoxysome)
   Genes: Hsd17b4
   MetaNetX MNXR100720

37. Peroxisomal thiolase 2 (SCPx), EC 2.3.1.176
   3alpha,7alpha,12alpha-Trihydroxy-5beta-24-oxocholestanoyl-CoA + Coenzyme A -> Choloyl-CoA(4-) + Propanoyl-CoA  (peroxisome/glyoxysome)
   Genes: Scp2
   MetaNetX MNXR104297

38. Bile acid Coenzyme A: amino acid N-acyltransferase (BAAT1x), EC 2.3.1.65
   Choloyl-CoA(4-) + Glycine -> Coenzyme A + Glycocholate  (peroxisome/glyoxysome)
   Genes: Baat
   MetaNetX MNXR96202

39. Bile acid Coenzyme A: amino acid N-acyltransferase (BAAT2x), EC 2.3.1.65
   Choloyl-CoA(4-) + Taurine C2H7NO3S -> Coenzyme A + Taurocholic acid C26H45NO7S  (peroxisome/glyoxysome)
   Genes: Baat
   MetaNetX MNXR96203

40. Very-long-chain-fatty-acid-CoA ligase (VLCSr), EC 6.2.1.7
   ATP C10H12N5O13P3 + Coenzyme A + 3alpha,7alpha,12alpha-Trihydroxy-5beta-cholestanoate -> AMP C10H12N5O7P + 3alpha,7alpha,12alpha-Trihydroxy-5beta-cholestanoyl-CoA + Diphosphate  (endoplasmic reticulum)
   Genes: Slc27a2
   MetaNetX MNXR105207

41. Alpha-methylacyl-CoA racemase (AMACRr)
   3alpha,7alpha,12alpha-Trihydroxy-5beta-cholestanoyl-CoA -> 3alpha,7alpha,12alpha-Trihydroxy-5beta-cholestanoyl-CoA(S)  (endoplasmic reticulum)
   Genes: Amacr or Amacr
   MetaNetX MNXR95799

Genes: Acox2, Amacr, Baat, Ch25h, Hsd17b4, Akr1c6, Akr1d1, Hsd3b7, Cyp27a1, Cyp39a1, Cyp46a1, Cyp7a1, Cyp7b1, Cyp8b1, Scp2, Slc27a2